Curated chemical-gene interactions, Comparative Toxicogenomics Database
Organism: Mytilus galloprovincialis

Interactions in context:
- the compound affects the reaction [bisphenol A results in increased phosphorylation of MAPK1 protein] (PMID 15242752)
- the compound affects the reaction [Diethylstilbestrol affects the phosphorylation of MAPK1 protein] (PMID 15242752)
- the compound affects the reaction [nonylphenol results in increased phosphorylation of MAPK1 protein] (PMID 15242752)

Compound: Tamoxifen (MeSH D013629)
